Enzyme: Transferred to 2.3.3.13
EC 4.1.3.12
Class: Lyases > Carbon-carbon lyases > Oxo-acid-lyases

[Comment]
  Transferred entry: 2-isopropylmalate synthase. Now EC 2.3.3.13, 2-isopropylmalate synthase

[History]
  EC 4.1.3.12 created 1972, deleted 2002
